Complex: Mmp2-Timp2 complex
Organism: Rattus norvegicus
Source: CORUM 5.0

Subunits:
- Mmp2
- Timp2